Phosphatidylglycerophosphate dihexadecanoyl (cpd15545) in ModelSEED biochemistry

formula C38H74O13P2, charge -2, mass 800.0

Synonyms: Phosphatidylglycerophosphate (dihexadecanoyl, n-C16:0)

BiGG pgp160

Formed in:
- H2O [inside] + ATP [inside] + Phosphatidylglycerophosphate dihexadecanoyl [inside] => ADP [inside] + Phosphate [inside] + H+ [inside] + Phosphatidylglycerophosphate dihexadecanoyl [outside] (rxn09097)
- Glycerol-3-phosphate + CDP-1,2-dihexadecanoylglycerol <=> CMP + Phosphatidylglycerophosphate dihexadecanoyl (rxn09111, EC 2.7.8.5)
Consumed in:
- H2O + Phosphatidylglycerophosphate dihexadecanoyl <=> Phosphate + H+ + Phosphatidylglycerol dihexadecanoyl (rxn09104, EC 3.1.3.27)